Disodium phosphonate: biotransformation pathway (enviPath, EAWAG-SOIL)

Considering all available information, it is clear that in some soil phosphonate seems to degrade/dissipate very rapidly while in other soils the compound seems to be more persistent. Obviously there are two processes involved in the dissipation of phosphonate. In the GLP study it was seen that immediately after contact of phosphonate with soil, a chemical (abiotic) reaction takes place which led to low recoveries of 45-85% (contact time: one hour). As it was demonstrated that no degradation occurred during application and that the analytical method is valid, the study director concluded that this instantaneous decrease is probably due to physico-chemical interactions of the phosphonate with the soil components. Phosphonate has two pKa values (i.e. of 2.0 and 6.6) and two types of salts can be formed, i.e. M(I)H(HPO3) and (M2(I)(HPO3). Among these salts, there are many others insoluble salts. Furthermore, phosphoric acid has a high reduction potential and is easily transformed to phosphorus acid. In addition, a good correlation between the extractability at time 0 and the cation exchange capacity of the soils was seen in the GLP study indicating that the ionic properties of phosphonate lead to a strong and rapid reaction with the soil components. The second process involved in the dissipation of phosphonate is the biotic degradation of the available (mobile) portion of phosphonate. This process was found to be slow.